Organism: Rattus norvegicus

Receptors in cell-cell communication lists:
1. Cntn1 (Contactin-1): listed by ConnectomeDB2025; PMID 12139915
2. [this ligand] (Contactin-2): listed by ConnectomeDB2025; PMID 12139915
3. Cntnap2: listed by ConnectomeDB2025; inferred from the human pair; PMID 27621318
4. Ncam1 (Neural cell adhesion molecule 1): listed by ConnectomeDB2025; inferred from the human pair; PMID 12139915
5. Nrcam (Neuronal cell adhesion molecule): listed by ConnectomeDB2025; inferred from the human pair; PMID 12139915, 1720120, 8641271
6. Nrp1 (Neuropilin-1): listed by ConnectomeDB2025; inferred from the human pair; PMID 22836270

Ligand: Cntn2
Protein name: Contactin-2